Equation: choline + 2 O2 + H2O = glycine betaine + 2 H2O2 + H(+)
Left side:
- choline: CHEBI:15354; formula C5H14NO, charge 1; SMILES C[N+](C)(C)CCO
- H2O [water]: CHEBI:15377; formula H2O, charge 0; SMILES O
- 2 x O2 [dioxygen]: CHEBI:15379; formula O2, charge 0; SMILES O=O
Right side:
- glycine betaine: CHEBI:17750; formula C5H11NO2, charge 0; SMILES C[N+](C)(C)CC(=O)[O-]
- H(+) [hydron]: CHEBI:15378; formula H, charge 1; SMILES [H+]
- 2 x H2O2 [hydrogen peroxide]: CHEBI:16240; formula H2O2, charge 0; SMILES OO
Reaction SMILES (left to right): C[N+](C)(C)CCO.O=O.O=O.[H]O[H]>>C[N+](C)(C)CC(=O)[O-].[H]OO[H].[H]OO[H].[H+]
Status: approved, chemically balanced.

Enzymes curated in Swiss-Prot (2 proteins, 2 organisms):
- Alcaligenes sp: (P16101; physiological direction left-to-right; experimental; PMID:6997283)
- Arthrobacter globiformis: codA (Q7X2H8)

Literature: PMID:12466265, PMID:14678796, PMID:15369826, PMID:2637017, PMID:15713082, PMID:12795615

Enzyme classification: EC 1.1.3.17, choline oxidase
Cross-references: MetaCyc RXN-13178; KEGG R08212
Comment: Multi-step reaction: RHEA:13505 and RHEA:20369
Rhea entry RHEA:11536.
